R3(BΔ23-27)R/I5 chimeric peptide
Type: peptide

Targets:
1. RXFP3 [RXFP3] (agonist, partial agonist; pIC50 9.4; human; PMID 25496752)
2. RXFP3 [Rxfp3] (agonist, partial agonist; pIC50 10.1; rat; PMID 25496752)
3. RXFP3 [Rxfp3] (antagonist; pIC50 9.2; rat; PMID 25496752)
4. RXFP3 [RXFP3] (antagonist; pIC50 8.1; human; PMID 25496752)
5. RXFP3 [RXFP3] (antagonist; pKi 8.5; human; PMID 21384867)
6. RXFP3 [RXFP3] (antagonist; pEC50 8.9-9.0; human; PMID 24641548)
7. RXFP3 [RXFP3] (antagonist; pIC50 9.2; human; PMID 17606621)
8. RXFP4 [RXFP4] (antagonist; pIC50 8.0-8.6; human; PMID 17606621, 21384867)